Cldn3 (MGI:MGI:1329044)
GO-CAM causal activity model. Organism: Mus musculus.

Other statements:
- Cldn3 (located in bicellular tight junction (part of epithelial cell; part of intestinal villus)) [PMID 22155109]
- Cldn3 (located in bicellular tight junction (part of epithelial cell; part of metanephros)) [PMID 16520537]
- Cldn3 (located in bicellular tight junction (part of pancreatic duct; part of pancreatic acinar cell)) [PMID 22275141]
- Cldn3 (located in bicellular tight junction (part of pancreatic duct; part of pancreatic ductal cell)) [PMID 22275141]
- Cldn3 (located in bicellular tight junction (part of small intestine crypt of lieberkuhn; part of epithelial cell)) [PMID 22155109]
- Cldn3 (located in bicellular tight junction) [PMID 24889144]
- Cldn3 (located in lateral plasma membrane (part of pancreas primordium; part of epithelial cell of pancreas)) [PMID 22275141]